Major downstream signaling pathway of mTORC1 and mTORC2
Role of mTOR in Glucose and Lipid Metabolism. Zhuo Mao, et al. Int J Mol Sci. 2018 Jul;19(7):2043. PMC6073766, Figure 1

The protein components and the major downstream signaling pathway of mTORC1 and mTORC2. Simplified illustration of the protein components of mTORC1 and mTORC2 complex. Activation of mTORC1 promotes protein synthesis, nucleotide synthesis, lipogenesis, glycolysis, and inhibits autophagy and lysosome biogenesis. Alternatively, mTORC2 regulates cell survival/glucose metabolism and cytoskeletal remodeling.

Automatic matches of the figure's words to Homo sapiens gene names (unchecked): DEPTOR, ULK1, TFEB, MTHFD2
